SNR31 (SGD:S000007296)
Organism: Saccharomyces cerevisiae S288C
Type: Gene Ontology causal activity model

Annotated activities:
- SNR31 acts in rRNA pseudouridine synthesis [PMID 9160748]
- SNR31 has rRNA pseudouridylation guide activity [PMID 9160748]
Other statements:
- SNR31 (located in nucleolus) [PMID 9160748]
- SNR31 (part of box H/ACA snoRNP complex) [PMID 15923376]